Organism: Ehrlichia canis (strain Jake)

Member: Glycerol-3-phosphate dehydrogenase [NAD(P)+], gene gpsA (Ecaj_0667), UniProt Q3YRF6, EC 1.1.1.94
  dihydroxyacetone phosphate + NADH + H(+) => sn-glycerol 3-phosphate + NAD(+) [RHEA:11092]
  dihydroxyacetone phosphate + NADPH + H(+) => sn-glycerol 3-phosphate + NADP(+) [RHEA:11096]
  Location: Cytoplasm
  Function: Catalyzes the reduction of the glycolytic intermediate dihydroxyacetone phosphate (DHAP) to sn-glycerol 3-phosphate (G3P), the key precursor for phospholipid synthesis.
  Evidence for the pathway: by sequence model

Pathway: glycerophospholipid metabolism (membrane lipid metabolism) in Ehrlichia canis (strain Jake).
